Isooctane: biotransformation pathway (enviPath, EAWAG-BBD)

Isooctane (2,2,4-trimethylpentane) is a common component of gasoline which serves as the 100 point on the octane rating scale ([http://www.ncbi.nlm.nih.gov/pubmed/15281945|Solano-Serena et al., 2004]). Along with other branched alkanes, it is used to replace aromatic compounds in gasoline formulations in response to regulations limiting the release of the latter compounds. However, isooctane is itself toxic: in particular, numerous studies have shown that it causes kidney and liver damage in rats (for instance, [http://www.ncbi.nlm.nih.gov/pubmed/3680850|Fowlie et al., 1987]). Its quaternary carbon group makes isooctane one of the most recalcitrant constituents of gasoline. Nonetheless, Mycobacterium austroafricanum IFP 2173 is able to use it as a sole carbon source ([http://www.ncbi.nlm.nih.gov/pubmed/10831416|Solano-Serena et al., 2000]). In addition to isooctane, this strain can degrade a variety of other hydrocarbons, including various n-alkanes, multimethyl-substituted isoalkanes, and monoaromatic hydrocarbons, and some ethers. [http://www.ncbi.nlm.nih.gov/pubmed/15281945|Solano-Serena et al. (2004)] have identified several of the intermediates in isooctane metabolism by M. austroafricanum IFP 2173. Isooctane is oxidized to 2,4,4-trimethylpentanoate, which is then likely ligated to coenzyme A and converted to 2,4,4-trimethyl-3-oxopentanoyl-CoA via beta-oxidation. Cleavage of propanoyl-CoA yields pivalyl-CoA, whose corresponding free form, pivalate, was observed. Pivalate is mineralized by M. austroafricanum IFP 2173, but the mechanism of its degradation is not well understood, and is not shown here. The authors suggest a pathway producing isobutyrate followed by methylmalonate, both of which are mineralized by isooctane-grown cells, as a reasonable hypothesis. [http://www.ncbi.nlm.nih.gov/pubmed/15281945|Solano-Serena et al. (2004)] also detected small amounts of 2,2-dimethyl-3-pentanone and, in some cultures, 3,3-dimethyl-2-butanone produced during isooctane degradation by M. austroafricanum IFP 2173. These compounds are probably products of a minor, dead-end pathway beginning with decarboxylation of 2,4,4-trimethyl-3-oxopentanoate.